manganese chloride (part 6 of 21)
Homo sapiens, Comparative Toxicogenomics Database, MeSH C025340

- [[sodium arsenite results in increased abundance of Arsenic] co-treated with [manganese chloride results in increased abundance of Manganese]] results in increased expression of EAF1 mRNA (PMID 39836092)
- [manganese chloride results in increased abundance of Manganese] which results in decreased expression of EBF4 mRNA (PMID 39836092)
- [[sodium arsenite results in increased abundance of Arsenic] co-treated with [manganese chloride results in increased abundance of Manganese]] results in decreased expression of EBF4 mRNA (PMID 39836092)
- [manganese chloride results in increased abundance of Manganese] which results in increased expression of ECHDC1 mRNA (PMID 39836092)
- [manganese chloride results in increased abundance of Manganese] which results in increased expression of ECSIT mRNA (PMID 39836092)
- [manganese chloride results in increased abundance of Manganese] which results in decreased expression of EDEM2 mRNA (PMID 39836092)
- [manganese chloride results in increased abundance of Manganese] which results in decreased expression of EDRF1 mRNA (PMID 39836092)
- [[sodium arsenite results in increased abundance of Arsenic] co-treated with [manganese chloride results in increased abundance of Manganese]] results in decreased expression of EEIG2 mRNA (PMID 39836092)
- [[sodium arsenite results in increased abundance of Arsenic] co-treated with [manganese chloride results in increased abundance of Manganese]] results in increased expression of EFCAB11 mRNA (PMID 39836092)
- [[sodium arsenite results in increased abundance of Arsenic] co-treated with [manganese chloride results in increased abundance of Manganese]] results in decreased expression of EFHC1 mRNA (PMID 39836092)
- [[sodium arsenite results in increased abundance of Arsenic] co-treated with [manganese chloride results in increased abundance of Manganese]] results in decreased expression of EFHD1 mRNA (PMID 39836092)
- [manganese chloride co-treated with EGF protein] results in increased activity of EGFR protein (PMID 2354210)
- [manganese chloride results in increased abundance of Manganese] which results in decreased expression of EGR1 mRNA (PMID 39836092)
- [[sodium arsenite results in increased abundance of Arsenic] co-treated with [manganese chloride results in increased abundance of Manganese]] results in decreased expression of EGR1 mRNA (PMID 39836092)
- [manganese chloride results in increased abundance of Manganese] which results in increased expression of EHMT2 mRNA (PMID 39836092)
- [manganese chloride results in increased abundance of Manganese] which results in increased expression of EIF1AD mRNA (PMID 39836092)
- [[sodium arsenite results in increased abundance of Arsenic] co-treated with [manganese chloride results in increased abundance of Manganese]] results in increased expression of EIF2A mRNA (PMID 39836092)
- [manganese chloride results in increased abundance of Manganese] which results in decreased expression of EIF2B2 mRNA (PMID 39836092)
- [[sodium arsenite results in increased abundance of Arsenic] co-treated with [manganese chloride results in increased abundance of Manganese]] results in decreased expression of EIF2B2 mRNA (PMID 39836092)
- [manganese chloride results in increased abundance of Manganese] which results in increased expression of EIF2B4 mRNA (PMID 39836092)
- [manganese chloride results in increased abundance of Manganese] which results in decreased expression of EIF3B mRNA (PMID 39836092)
- [manganese chloride results in increased abundance of Manganese] which results in decreased expression of EIF3L mRNA (PMID 39836092)
- [[sodium arsenite results in increased abundance of Arsenic] co-treated with [manganese chloride results in increased abundance of Manganese]] results in increased expression of EIF3M mRNA (PMID 39836092)
- corynoxine B promotes the reaction [manganese chloride results in decreased phosphorylation of EIF4EBP1 protein] (PMID 30578841)
- [manganese chloride results in increased abundance of Manganese] which results in increased expression of EIF4ENIF1 mRNA (PMID 39836092)
- [manganese chloride results in increased abundance of Manganese] which results in increased expression of EIF5A2 mRNA (PMID 39836092)
- [[sodium arsenite results in increased abundance of Arsenic] co-treated with [manganese chloride results in increased abundance of Manganese]] results in decreased expression of ELF2 mRNA (PMID 39836092)
- [[sodium arsenite results in increased abundance of Arsenic] co-treated with [manganese chloride results in increased abundance of Manganese]] results in decreased expression of ELFN2 mRNA (PMID 39836092)
- [[sodium arsenite results in increased abundance of Arsenic] co-treated with [manganese chloride results in increased abundance of Manganese]] results in increased expression of ELK3 mRNA (PMID 39836092)
- [manganese chloride results in increased abundance of Manganese] which results in increased expression of ELMO2 mRNA (PMID 39836092)
- [manganese chloride results in increased abundance of Manganese] which results in increased expression of ELOA mRNA (PMID 39836092)
- [[sodium arsenite results in increased abundance of Arsenic] co-treated with [manganese chloride results in increased abundance of Manganese]] results in increased expression of ELOA mRNA (PMID 39836092)
- [[sodium arsenite results in increased abundance of Arsenic] co-treated with [manganese chloride results in increased abundance of Manganese]] results in increased expression of ELOC mRNA (PMID 39836092)
- [manganese chloride results in increased abundance of Manganese] which results in increased expression of ELP1 mRNA (PMID 39836092)
- [[sodium arsenite results in increased abundance of Arsenic] co-treated with [manganese chloride results in increased abundance of Manganese]] results in increased expression of ELP1 mRNA (PMID 39836092)
- [[sodium arsenite results in increased abundance of Arsenic] co-treated with [manganese chloride results in increased abundance of Manganese]] results in increased expression of EMC3 mRNA (PMID 39836092)
- [manganese chloride results in increased abundance of Manganese] which results in increased expression of EMC6 mRNA (PMID 39836092)
- [manganese chloride results in increased abundance of Manganese] which results in decreased expression of EME2 mRNA (PMID 39836092)
- [manganese chloride results in increased abundance of Manganese] which results in increased expression of EMP1 mRNA (PMID 39836092)
- [[sodium arsenite results in increased abundance of Arsenic] co-treated with [manganese chloride results in increased abundance of Manganese]] results in decreased expression of EMP2 mRNA (PMID 39836092)
- [manganese chloride results in increased abundance of Manganese] which results in increased expression of ENO1 mRNA (PMID 39836092)
- [[sodium arsenite results in increased abundance of Arsenic] co-treated with [manganese chloride results in increased abundance of Manganese]] results in increased expression of ENO1 mRNA (PMID 39836092)
- [manganese chloride results in increased abundance of Manganese] which results in increased expression of ENOPH1 mRNA (PMID 39836092)
- [[sodium arsenite results in increased abundance of Arsenic] co-treated with [manganese chloride results in increased abundance of Manganese]] results in increased expression of ENOPH1 mRNA (PMID 39836092)
- [[sodium arsenite results in increased abundance of Arsenic] co-treated with [manganese chloride results in increased abundance of Manganese]] results in decreased expression of ENPP1 mRNA (PMID 39836092)
- [manganese chloride results in increased abundance of Manganese] which results in increased expression of ENPP4 mRNA (PMID 39836092)
- [[sodium arsenite results in increased abundance of Arsenic] co-treated with [manganese chloride results in increased abundance of Manganese]] results in increased expression of ENPP4 mRNA (PMID 39836092)
- [manganese chloride results in increased abundance of Manganese] which results in increased expression of EPB41 mRNA (PMID 39836092)
- [manganese chloride results in increased abundance of Manganese] which results in increased expression of EPB41L4B mRNA (PMID 39836092)
- [[sodium arsenite results in increased abundance of Arsenic] co-treated with [manganese chloride results in increased abundance of Manganese]] results in decreased expression of EPHA4 mRNA (PMID 39836092)
- [[sodium arsenite results in increased abundance of Arsenic] co-treated with [manganese chloride results in increased abundance of Manganese]] results in increased expression of EPHB4 mRNA (PMID 39836092)
- [manganese chloride results in increased abundance of Manganese] which results in decreased expression of EPS8 mRNA (PMID 39836092)
- [[sodium arsenite results in increased abundance of Arsenic] co-treated with [manganese chloride results in increased abundance of Manganese]] results in decreased expression of ERBB3 mRNA (PMID 39836092)
- [manganese chloride results in increased abundance of Manganese] which results in decreased expression of ERC1 mRNA (PMID 39836092)
- [[sodium arsenite results in increased abundance of Arsenic] co-treated with [manganese chloride results in increased abundance of Manganese]] results in decreased expression of ERC1 mRNA (PMID 39836092)
- [manganese chloride results in increased abundance of Manganese] which results in increased expression of ERCC4 mRNA (PMID 39836092)
- [[sodium arsenite results in increased abundance of Arsenic] co-treated with [manganese chloride results in increased abundance of Manganese]] results in increased expression of ERCC4 mRNA (PMID 39836092)
- [[sodium arsenite results in increased abundance of Arsenic] co-treated with [manganese chloride results in increased abundance of Manganese]] results in decreased expression of ERCC5 mRNA (PMID 39836092)
- [[sodium arsenite results in increased abundance of Arsenic] co-treated with [manganese chloride results in increased abundance of Manganese]] results in decreased expression of ERCC6L2 mRNA (PMID 39836092)
- [manganese chloride results in increased abundance of Manganese] which results in decreased expression of ERFE mRNA (PMID 39836092)
- [[sodium arsenite results in increased abundance of Arsenic] co-treated with [manganese chloride results in increased abundance of Manganese]] results in decreased expression of ERFE mRNA (PMID 39836092)
- [manganese chloride results in increased abundance of Manganese] which results in decreased expression of ERI1 mRNA (PMID 39836092)
- [[sodium arsenite results in increased abundance of Arsenic] co-treated with [manganese chloride results in increased abundance of Manganese]] results in decreased expression of ERI1 mRNA (PMID 39836092)
- [manganese chloride results in increased abundance of Manganese] which results in decreased expression of ERI2 mRNA (PMID 39836092)
- [[sodium arsenite results in increased abundance of Arsenic] co-treated with [manganese chloride results in increased abundance of Manganese]] results in increased expression of ERO1B mRNA (PMID 39836092)
- [[sodium arsenite results in increased abundance of Arsenic] co-treated with [manganese chloride results in increased abundance of Manganese]] results in increased expression of ERP44 mRNA (PMID 39836092)
- [manganese chloride results in increased abundance of Manganese] which results in increased expression of ESCO1 mRNA (PMID 39836092)
- [manganese chloride results in increased abundance of Manganese] which results in increased expression of ESF1 mRNA (PMID 39836092)
- [[sodium arsenite results in increased abundance of Arsenic] co-treated with [manganese chloride results in increased abundance of Manganese]] results in increased expression of ESF1 mRNA (PMID 39836092)
- [manganese chloride results in increased abundance of Manganese] which results in increased expression of ESM1 mRNA (PMID 39836092)
- [[sodium arsenite results in increased abundance of Arsenic] co-treated with [manganese chloride results in increased abundance of Manganese]] results in increased expression of ESM1 mRNA (PMID 39836092)
- [manganese chloride results in increased abundance of Manganese] which results in increased expression of ESS2 mRNA (PMID 39836092)
- [[sodium arsenite results in increased abundance of Arsenic] co-treated with [manganese chloride results in increased abundance of Manganese]] results in increased expression of ESS2 mRNA (PMID 39836092)
- [[sodium arsenite results in increased abundance of Arsenic] co-treated with [manganese chloride results in increased abundance of Manganese]] results in decreased expression of ESYT1 mRNA (PMID 39836092)
- [[sodium arsenite results in increased abundance of Arsenic] co-treated with [manganese chloride results in increased abundance of Manganese]] results in decreased expression of ETAA1 mRNA (PMID 39836092)
- [[sodium arsenite results in increased abundance of Arsenic] co-treated with [manganese chloride results in increased abundance of Manganese]] results in increased expression of ETF1 mRNA (PMID 39836092)
- [[sodium arsenite results in increased abundance of Arsenic] co-treated with [manganese chloride results in increased abundance of Manganese]] results in decreased expression of ETHE1 mRNA (PMID 39836092)
- [[sodium arsenite results in increased abundance of Arsenic] co-treated with [manganese chloride results in increased abundance of Manganese]] results in increased expression of ETS2 mRNA (PMID 39836092)
- [[sodium arsenite results in increased abundance of Arsenic] co-treated with [manganese chloride results in increased abundance of Manganese]] results in increased expression of ETV3 mRNA (PMID 39836092)
- [manganese chloride results in increased abundance of Manganese] which results in increased expression of ETV5 mRNA (PMID 39836092)
- [[sodium arsenite results in increased abundance of Arsenic] co-treated with [manganese chloride results in increased abundance of Manganese]] results in increased expression of ETV5 mRNA (PMID 39836092)
- [[sodium arsenite results in increased abundance of Arsenic] co-treated with [manganese chloride results in increased abundance of Manganese]] results in decreased expression of ETV6 mRNA (PMID 39836092)
- [manganese chloride results in increased abundance of Manganese] which results in decreased expression of EVL mRNA (PMID 39836092)
- [[sodium arsenite results in increased abundance of Arsenic] co-treated with [manganese chloride results in increased abundance of Manganese]] results in decreased expression of EVL mRNA (PMID 39836092)
- [[sodium arsenite results in increased abundance of Arsenic] co-treated with [manganese chloride results in increased abundance of Manganese]] results in decreased expression of EXOC6B mRNA (PMID 39836092)
- [manganese chloride results in increased abundance of Manganese] which results in increased expression of EXOC8 mRNA (PMID 39836092)
- [[sodium arsenite results in increased abundance of Arsenic] co-treated with [manganese chloride results in increased abundance of Manganese]] results in increased expression of EXOC8 mRNA (PMID 39836092)
- [manganese chloride results in increased abundance of Manganese] which results in increased expression of EXOSC10 mRNA (PMID 39836092)
- [[sodium arsenite results in increased abundance of Arsenic] co-treated with [manganese chloride results in increased abundance of Manganese]] results in increased expression of EXOSC5 mRNA (PMID 39836092)
- [[sodium arsenite results in increased abundance of Arsenic] co-treated with [manganese chloride results in increased abundance of Manganese]] results in increased expression of EXOSC6 mRNA (PMID 39836092)
- [manganese chloride results in increased abundance of Manganese] which results in increased expression of EYA3 mRNA (PMID 39836092)
- [[sodium arsenite results in increased abundance of Arsenic] co-treated with [manganese chloride results in increased abundance of Manganese]] results in increased expression of EYA3 mRNA (PMID 39836092)
- [[sodium arsenite results in increased abundance of Arsenic] co-treated with [manganese chloride results in increased abundance of Manganese]] results in decreased expression of EZH1 mRNA (PMID 39836092)
- [[sodium arsenite results in increased abundance of Arsenic] co-treated with [manganese chloride results in increased abundance of Manganese]] results in decreased expression of EZH2 mRNA (PMID 39836092)
- [[sodium arsenite results in increased abundance of Arsenic] co-treated with [manganese chloride results in increased abundance of Manganese]] results in decreased expression of F11R mRNA (PMID 39836092)
- [[sodium arsenite results in increased abundance of Arsenic] co-treated with [manganese chloride results in increased abundance of Manganese]] results in increased expression of F2RL2 mRNA (PMID 39836092)
- [manganese chloride results in increased abundance of Manganese] which results in increased expression of FABP5 mRNA (PMID 39836092)
- [[sodium arsenite results in increased abundance of Arsenic] co-treated with [manganese chloride results in increased abundance of Manganese]] results in decreased expression of FADS2 mRNA (PMID 39836092)
- [[sodium arsenite results in increased abundance of Arsenic] co-treated with [manganese chloride results in increased abundance of Manganese]] results in increased expression of FADS3 mRNA (PMID 39836092)
- [[sodium arsenite results in increased abundance of Arsenic] co-treated with [manganese chloride results in increased abundance of Manganese]] results in increased expression of FAH mRNA (PMID 39836092)
- [manganese chloride results in increased abundance of Manganese] which results in increased expression of FAM110A mRNA (PMID 39836092)
- [[sodium arsenite results in increased abundance of Arsenic] co-treated with [manganese chloride results in increased abundance of Manganese]] results in decreased expression of FAM111B mRNA (PMID 39836092)
- [[sodium arsenite results in increased abundance of Arsenic] co-treated with [manganese chloride results in increased abundance of Manganese]] results in increased expression of FAM118A mRNA (PMID 39836092)
- [[sodium arsenite results in increased abundance of Arsenic] co-treated with [manganese chloride results in increased abundance of Manganese]] results in decreased expression of FAM13B mRNA (PMID 39836092)
- [manganese chloride results in increased abundance of Manganese] which results in decreased expression of FAM161B mRNA (PMID 39836092)
- [[sodium arsenite results in increased abundance of Arsenic] co-treated with [manganese chloride results in increased abundance of Manganese]] results in decreased expression of FAM171A2 mRNA (PMID 39836092)
- [manganese chloride results in increased abundance of Manganese] which results in increased expression of FAM174A mRNA (PMID 39836092)
- [[sodium arsenite results in increased abundance of Arsenic] co-treated with [manganese chloride results in increased abundance of Manganese]] results in increased expression of FAM174A mRNA (PMID 39836092)
- [[sodium arsenite results in increased abundance of Arsenic] co-treated with [manganese chloride results in increased abundance of Manganese]] results in increased expression of FAM174C mRNA (PMID 39836092)
- [[sodium arsenite results in increased abundance of Arsenic] co-treated with [manganese chloride results in increased abundance of Manganese]] results in decreased expression of FAM185A mRNA (PMID 39836092)
- [[sodium arsenite results in increased abundance of Arsenic] co-treated with [manganese chloride results in increased abundance of Manganese]] results in decreased expression of FAM200B mRNA (PMID 39836092)
- [manganese chloride results in increased abundance of Manganese] which results in increased expression of FAM200C mRNA (PMID 39836092)
- [manganese chloride results in increased abundance of Manganese] which results in increased expression of FAM204A mRNA (PMID 39836092)
- [[sodium arsenite results in increased abundance of Arsenic] co-treated with [manganese chloride results in increased abundance of Manganese]] results in increased expression of FAM204A mRNA (PMID 39836092)
- [manganese chloride results in increased abundance of Manganese] which results in increased expression of FAM210A mRNA (PMID 39836092)
- [[sodium arsenite results in increased abundance of Arsenic] co-treated with [manganese chloride results in increased abundance of Manganese]] results in increased expression of FAM210A mRNA (PMID 39836092)
- [manganese chloride results in increased abundance of Manganese] which results in increased expression of FAM216A mRNA (PMID 39836092)
- [[sodium arsenite results in increased abundance of Arsenic] co-treated with [manganese chloride results in increased abundance of Manganese]] results in increased expression of FAM219A mRNA (PMID 39836092)
- [manganese chloride results in increased abundance of Manganese] which results in decreased expression of FAM222B mRNA (PMID 39836092)
- [[sodium arsenite results in increased abundance of Arsenic] co-treated with [manganese chloride results in increased abundance of Manganese]] results in increased expression of FAM229B mRNA (PMID 39836092)
- [manganese chloride results in increased abundance of Manganese] which results in increased expression of FAM27E3 mRNA (PMID 39836092)
- [manganese chloride results in increased abundance of Manganese] which results in increased expression of FAM72C mRNA (PMID 39836092)
- [[sodium arsenite results in increased abundance of Arsenic] co-treated with [manganese chloride results in increased abundance of Manganese]] results in increased expression of FAM83G mRNA (PMID 39836092)
- [[sodium arsenite results in increased abundance of Arsenic] co-treated with [manganese chloride results in increased abundance of Manganese]] results in increased expression of FAM98A mRNA (PMID 39836092)
- [[sodium arsenite results in increased abundance of Arsenic] co-treated with [manganese chloride results in increased abundance of Manganese]] results in decreased expression of FANCA mRNA (PMID 39836092)
- [[sodium arsenite results in increased abundance of Arsenic] co-treated with [manganese chloride results in increased abundance of Manganese]] results in decreased expression of FANCB mRNA (PMID 39836092)
- [manganese chloride results in increased abundance of Manganese] which results in decreased expression of FANCD2 mRNA (PMID 39836092)
- [manganese chloride results in increased abundance of Manganese] which results in increased expression of FANCF mRNA (PMID 39836092)
- [[sodium arsenite results in increased abundance of Arsenic] co-treated with [manganese chloride results in increased abundance of Manganese]] results in increased expression of FANCF mRNA (PMID 39836092)
- [[sodium arsenite results in increased abundance of Arsenic] co-treated with [manganese chloride results in increased abundance of Manganese]] results in decreased expression of FANCI mRNA (PMID 39836092)
- [[sodium arsenite results in increased abundance of Arsenic] co-treated with [manganese chloride results in increased abundance of Manganese]] results in decreased expression of FANCL mRNA (PMID 39836092)
- [[sodium arsenite results in increased abundance of Arsenic] co-treated with [manganese chloride results in increased abundance of Manganese]] results in decreased expression of FASN mRNA (PMID 39836092)
- [[sodium arsenite results in increased abundance of Arsenic] co-treated with [manganese chloride results in increased abundance of Manganese]] results in increased expression of FASTKD3 mRNA (PMID 39836092)
- [manganese chloride results in increased abundance of Manganese] which results in decreased expression of FAT1 mRNA (PMID 39836092)
- [[sodium arsenite results in increased abundance of Arsenic] co-treated with [manganese chloride results in increased abundance of Manganese]] results in decreased expression of FAT1 mRNA (PMID 39836092)
- [[sodium arsenite results in increased abundance of Arsenic] co-treated with [manganese chloride results in increased abundance of Manganese]] results in decreased expression of FAT4 mRNA (PMID 39836092)
- [[sodium arsenite results in increased abundance of Arsenic] co-treated with [manganese chloride results in increased abundance of Manganese]] results in increased expression of FAXC mRNA (PMID 39836092)
- [manganese chloride results in increased abundance of Manganese] which results in decreased expression of FBH1 mRNA (PMID 39836092)
- [[sodium arsenite results in increased abundance of Arsenic] co-treated with [manganese chloride results in increased abundance of Manganese]] results in decreased expression of FBH1 mRNA (PMID 39836092)
- [manganese chloride results in increased abundance of Manganese] which results in decreased expression of FBN1 mRNA (PMID 39836092)
- [[sodium arsenite results in increased abundance of Arsenic] co-treated with [manganese chloride results in increased abundance of Manganese]] results in decreased expression of FBN1 mRNA (PMID 39836092)
- [[sodium arsenite results in increased abundance of Arsenic] co-treated with [manganese chloride results in increased abundance of Manganese]] results in decreased expression of FBN2 mRNA (PMID 39836092)
- [manganese chloride results in increased abundance of Manganese] which results in increased expression of FBXL16 mRNA (PMID 39836092)
- [manganese chloride results in increased abundance of Manganese] which results in increased expression of FBXL2 mRNA (PMID 39836092)
- [[sodium arsenite results in increased abundance of Arsenic] co-treated with [manganese chloride results in increased abundance of Manganese]] results in decreased expression of FBXL2 mRNA (PMID 39836092)
- [[sodium arsenite results in increased abundance of Arsenic] co-treated with [manganese chloride results in increased abundance of Manganese]] results in decreased expression of FBXL4 mRNA (PMID 39836092)
- [manganese chloride results in increased abundance of Manganese] which results in increased expression of FBXL5 mRNA (PMID 39836092)
- [[sodium arsenite results in increased abundance of Arsenic] co-treated with [manganese chloride results in increased abundance of Manganese]] results in increased expression of FBXL5 mRNA (PMID 39836092)
- [manganese chloride results in increased abundance of Manganese] which results in decreased expression of FBXO10 mRNA (PMID 39836092)
- [[sodium arsenite results in increased abundance of Arsenic] co-treated with [manganese chloride results in increased abundance of Manganese]] results in increased expression of FBXO3 mRNA (PMID 39836092)
- [[sodium arsenite results in increased abundance of Arsenic] co-treated with [manganese chloride results in increased abundance of Manganese]] results in increased expression of FBXO30 mRNA (PMID 39836092)
- [[sodium arsenite results in increased abundance of Arsenic] co-treated with [manganese chloride results in increased abundance of Manganese]] results in decreased expression of FBXO36 mRNA (PMID 39836092)
- [manganese chloride results in increased abundance of Manganese] which results in decreased expression of FBXO4 mRNA (PMID 39836092)
- [[sodium arsenite results in increased abundance of Arsenic] co-treated with [manganese chloride results in increased abundance of Manganese]] results in decreased expression of FBXO4 mRNA (PMID 39836092)
- [[sodium arsenite results in increased abundance of Arsenic] co-treated with [manganese chloride results in increased abundance of Manganese]] results in decreased expression of FBXO42 mRNA (PMID 39836092)
- [[sodium arsenite results in increased abundance of Arsenic] co-treated with [manganese chloride results in increased abundance of Manganese]] results in increased expression of FBXO46 mRNA (PMID 39836092)
- [[sodium arsenite results in increased abundance of Arsenic] co-treated with [manganese chloride results in increased abundance of Manganese]] results in decreased expression of FBXW5 mRNA (PMID 39836092)
- [manganese chloride results in increased abundance of Manganese] which results in increased expression of FBXW7 mRNA (PMID 39836092)
- [manganese chloride results in increased abundance of Manganese] which results in decreased expression of FDX2 mRNA (PMID 39836092)
- [[sodium arsenite results in increased abundance of Arsenic] co-treated with [manganese chloride results in increased abundance of Manganese]] results in decreased expression of FDXR mRNA (PMID 39836092)
- [[sodium arsenite results in increased abundance of Arsenic] co-treated with [manganese chloride results in increased abundance of Manganese]] results in decreased expression of FEN1 mRNA (PMID 39836092)
- [[sodium arsenite results in increased abundance of Arsenic] co-treated with [manganese chloride results in increased abundance of Manganese]] results in increased expression of FERMT1 mRNA (PMID 39836092)
- [[sodium arsenite results in increased abundance of Arsenic] co-treated with [manganese chloride results in increased abundance of Manganese]] results in increased expression of FERRY3 mRNA (PMID 39836092)
- [[sodium arsenite results in increased abundance of Arsenic] co-treated with [manganese chloride results in increased abundance of Manganese]] results in increased expression of FGD4 mRNA (PMID 39836092)
- [manganese chloride results in increased abundance of Manganese] which results in increased expression of FGF5 mRNA (PMID 39836092)
- [[sodium arsenite results in increased abundance of Arsenic] co-treated with [manganese chloride results in increased abundance of Manganese]] results in increased expression of FGF5 mRNA (PMID 39836092)
- [[sodium arsenite results in increased abundance of Arsenic] co-treated with [manganese chloride results in increased abundance of Manganese]] results in decreased expression of FGF9 mRNA (PMID 39836092)
